Schematic representation of the RKIP signaling pathway and its effects on metastatic progression to the bone
RKIP Suppresses Breast Cancer Metastasis to the Bone by Regulating Stroma-Associated Genes. Elena Bevilacqua, et al. Int J Breast Cancer. 2012;2012:124704. PMC3296187, F1

Candidate Homo sapiens genes, from OCR of the figure and alias matching: MMP1, BACH1, CXCR4, HMGA2
